Bisphosphonate
KEGG drug group DG01600

## Class
Musculo-skeletal system agent
DG03232  Osteoporosis agent

## Members
Etidronic acid
D02373  Etidronic acid (USAN/INN)
D00314  Etidronate disodium (JP18/USP)  <JP>
Clodronic acid
D03545  Clodronic acid (USAN/INN)
D03544  Clodronate disodium (USAN); Sodium clodronate hydrate (JAN)
D07720  Clodronic acid disodium salt
Pamidronic acid
D07281  Pamidronic acid (INN)
D00941  Pamidronate disodium (USP); Pamidronate disodium hydrate (JAN)  <JP/US>
Alendronic acid
D07119  Alendronic acid (INN)
D00939  Alendronate sodium (USP); Alendronate sodium hydrate (JP18)  <JP/US>
Tiludronic acid
D08599  Tiludronic acid (INN)
D02285  Tiludronate disodium (USAN)
Ibandronic acid
D08056  Ibandronic acid (INN)
D04486  Ibandronate sodium (USAN); Ibandronate sodium hydrate (JAN)  <JP/US>
Risedronic acid
D08484  Risedronic acid (INN)
D00942  Risedronate sodium (USP)  <US>
D03234  Sodium risedronate hydrate (JP18)  <JP/US>
D11570  Risedronate sodium monohydrate  <US>
Zoledronic acid
D08689  Zoledronic acid (INN)
D01968  Zoledronic acid (USAN); Zoledronic acid hydrate (JAN)  <JP/US>
D06378  Zoledronate disodium (USAN)
D06379  Zoledronate trisodium (USAN)
D10515  Zoledronic acid hemipentahydrate (JAN)
D09198  Minodronic acid hydrate (JAN)  <JP>
Incadronic acid
D08073  Incadronic acid (INN)
D07123  Incadronate disodium hydrate (JAN)
Medronic acid
D04887  Medronic acid (USAN)
D04886  Medronate disodium (USAN)
D03188  Butedronate tetrasodium (USAN)
D05497  Piridronate sodium (USAN)

## Comment
ATC code: M05BA
